protein adenylyltransferase
KEGG ortholog K08997
Symbol: SELENOO, selO
EC: 2.7.7.108

[Functional classification]
- KEGG Orthology (KO) > Not Included in Pathway or Brite > Unclassified: metabolism > Enzymes with EC numbers
- Enzymes > 2. Transferases > 2.7  Transferring phosphorus-containing groups > 2.7.7  Nucleotidyltransferases > 2.7.7.108  protein adenylyltransferase

[Genes in model organisms]
- Homo sapiens (human): SELENOO
- Mus musculus (house mouse): Selenoo
- Saccharomyces cerevisiae (budding yeast): FMP40
- Arabidopsis thaliana (thale cress): AT5G13030
- Escherichia coli K-12 MG1655: selO
- Rattus norvegicus (rat): Selenoo
- Danio rerio (zebrafish): selenoo2, selenoo1
- Schizosaccharomyces pombe (fission yeast): fmp40
- Oryza sativa japonica (Japanese rice): 4340893
- Pseudomonas aeruginosa PAO1: PA5023
- Synechocystis sp. PCC 6803: sll1464

[Cross-references]
- COG: COG0397
- GO: 0070733

[References]
- Kryukov GV et al. Characterization of mammalian selenoproteomes. Science 300:1439-43 (2003) doi:10.1126/science.1083516
- Sreelatha A et al. Protein AMPylation by an Evolutionarily Conserved Pseudokinase. Cell 175:809-821.e19 (2018) doi:10.1016/j.cell.2018.08.046
